A pathway in Homo sapiens.

Steps of the pathway:
- Chromosome 16: 15,511,655 is linked to ENSG00000261130
- MYH11 -> Aortic Aneurysm, Familial Thoracic 4 (AAT4) Berdon syndrome Visceral myopathy 2 (PMID 25407000, 31389005, 21698135, 16444274)
- BMERB1 -> Creutzfeldt-Jakob disease (sporadic) (PMID 32949544)
- BMERB1 -| DCTN1:Dynactin protein complex:DCTN4:DCTN6:ACTR1A:ACTR10:ACTR1B complex (dashed line; Experimental/Biochemical Data: score 0.628; PMID 28514442, 33961781)
- DCTN1:Dynactin protein complex:DCTN4:DCTN6:ACTR1A:ACTR10:ACTR1B complex binds Dynein protein complex (PMID 14565986)
- Dynein protein complex -> Neuronal migration (PMID 9697693, 11274050)
- NDE1 -> Lissencephaly 4 with Microcephaly (LIS4) Microhydranencephaly (MHAC) (PMID 22526350, 21529752, 10762554, 21529751, 30637988)
- NDE1 modifies DISC1 (PMID 29961565, 18469341)
- NDE1 is required for PAFAH1B1 (Nde1 recruits Lis1 to autoinhibited dynein and promotes Lis1-mediated assembly of active dynein transport machinery; PMID 37940657)
- NDE1 binds Dynein protein complex (Nde1 facilitates the positioning of Lis1 to bind to Dynein; PMID 37940657)
- DISC1 -> Schizophrenia 9 Schizophrenia (PMID 15386212, 17185386)
- PAFAH1B1 stimulates Dynein protein complex (Nde1 facilitates the positioning of Lis1 to bind to Dynein; PMID 37940657)
- DCP1-DCP2 decapping complex:DCP1A:DCP2 complex -> mRNA Degradation (PMID 30364987)
- RAPGEF4 modifies RAPGEF4:cAMP:RAPGEF4:cAMP complex (bound by BMERB1; PMID 9856955, 24722188, 25416956)
- RAPGEF4:cAMP:RAPGEF4:cAMP complex -> Autism (PMID 14593429)
- RAPGEF4:cAMP:RAPGEF4:cAMP complex modifies RAP1A (PMID 9856955)
- ABCC1 -> Deafness, Autosomal Dominant 77 (DFNA77) Rare Autosomal Dominant Non-Syndromic Sensorineural Deafness Type Dfna (PMID 31273342)
- PLAG1 stimulates ABCC6 (PLAG1 and PLAGL1 induce ABCC6 activity. Both these factors are shown to bind to the same single consensus-binding element in the ABCC6 proximal promoter.; PMID 18850323)
- ABCC6 -> Pseudoxanthoma elasticum (PMID 10835643, 10835642, 10811882)
- KIAA0753 binds CEP20 (PMID 26643951)
- KIAA0753 modifies OFD1 (stimulated by CEP20; PMID 26643951)
- CEP20 is required for PLK1 (The recruitment of PLK1 to centrosomes by FOR20 does not depend on PLK1's kinase activity, suggesting a structural or scaffolding role for this localization; PMID 24018379)
- OFD1 -> Oral-facial-digital syndrome type 1 (PMID 11179005, 19876934)
- OFD1 binds KIAA0753-CEP20-OFD1:CEP20:KIAA0753:OFD1 complex (PMID 26643951)
- KIAA0753-CEP20-OFD1:CEP20:KIAA0753:OFD1 complex -> Ciliogenesis (PMID 26643951)
- PLAGL1 stimulates ABCC6 (PLAG1 and PLAGL1 induce ABCC6 activity. Both these factors are shown to bind to the same single consensus-binding element in the ABCC6 proximal promoter.; PMID 18850323)
- GATA3 -| ABCC6 (PMID 18850323)
- CEP170 => CEP170 {P} (catalysed by PLK1; PMID 15616186)
- CEP20 modifies PCM1 (PMID 26643951)

Also drawn, without a connecting line: ENSG00000257769 (AC026401.1) RNA; MIR484; ENSG00000262380 (AC026401.2) RNA; ENSG00000263335 (AF001548.2) RNA; ENSG00000263065 (AF001548.1) RNA; RNU6-213P RNA; RPL15P20; ENSG00000262171 (AC130651.1) RNA; RPL17P40

Gene products (37): PLAGL1, GATA3, RNU6-213P, OFD1, CEP170, DCTN1, PCM1, KIAA0753, PLK1, AF001548.1, ENSG00000261130, AC130651.1, MYH11, MIR484, AC026401.1, AF001548.2, DISC1, RPL17P40, ABCC1, MARF1, AC026401.2, CEP20, BMERB1, ABCC6, RPL15P20, NDE1, PAFAH1B1, RAPGEF4, RAP1A, DCTN4, DCTN6, ACTR1A, ACTR10, ACTR1B, DCP1A, DCP2, PLAG1

Small molecules: cAMP

Pathway name: 16p13.11 copy number variation syndrome
Homo sapiens pathway, WikiPathways WP5502

Copy number variations in the region 16p13.11 (exact position: chr16:15511655-16293689 (GRCh37), are rare, pathological mutations in the human genome. It is a risk variation for neuropsychiatric diseases like schizophrenia (Kirov et al. 2014, 10.1016/j.biopsych.2013.07.022)

Diagram labels: Chromosome 16: 16,293,689; Centrosome; PCM
Notes on components:
- CEP170 {P}: Phosphorylated Centrosomal Protein 170
- PCM1: Pericentriolar Material 1 Protein
- KIAA0753: OFD1- And FOPNL-Interacting Protein
- PLK1: Ppolo-like kinase 1 - ser/thr kinase
- MYH11: smooth muscle myosin heavy chain (SMMHC)
- DISC1: Disrupted In Schizophrenia 1 Protein
- ABCC1: Multidrug resistance-associated protein 1
- Dynein protein complex: Complex Portal: CPX-5025
- CEP20: Centrosomal Protein 20
- CEP20: Other common annotations: FOR20; FOPNL
- BMERB1: bMERB domain-containing protein 1
- BMERB1: [GeneCards]: Predicted to act upstream of or within negative regulation of cell motility involved in cerebral cortex radial glia guided migration and negative regulation of microtubule depolymerization. Predicted to be located in microtubule cytoskeleton. [provided by Alliance of Genome Resources, Apr 2022]
- ABCC6: Multidrug resistance-associated protein 6
- NDE1: NudE Neurodevelopment Protein 1
- RAPGEF4: Rap guanine nucleotide exchange factor 4
- RAPGEF4: synaptic plasticity, learning, and memory
- CEP170: Centrosomal Protein 170
References:
- Guarguaglini G et al. (2005) The forkhead-associated domain protein Cep170 interacts with Polo-like kinase 1 and serves as a marker for mature centrioles. Mol Biol Cell. PMID 15616186
- King SJ et al. (2003) Analysis of the dynein-dynactin interaction in vitro and in vivo. Mol Biol Cell. PMID 14565986
- Hodgkinson CA et al. (2004) Disrupted in schizophrenia 1 (DISC1): association with schizophrenia, schizoaffective disorder, and bipolar disorder. Am J Hum Genet. PMID 15386212
- Wilkinson B et al. (2019) Endogenous Cell Type-Specific Disrupted in Schizophrenia 1 Interactomes Reveal Protein Networks Associated With Neurodevelopmental Disorders. Biol Psychiatry. PMID 29961565
- Kawasaki H et al. (1998) A family of cAMP-binding proteins that directly activate Rap1. Science. PMID 9856955
- Macca M et al. (2009) The molecular basis of oral-facial-digital syndrome, type 1. Am J Med Genet C Semin Med Genet. PMID 19876934
- Dong W et al. (2019) Identification of a dominant MYH11 causal variant in chronic intestinal pseudo-obstruction: Results of whole-exome sequencing. Clin Genet. PMID 31389005
- Huttlin EL et al. (2017) Architecture of the human interactome defines protein communities and disease networks. Nature. PMID 28514442
- Ringpfeil F et al. (2000) Pseudoxanthoma elasticum: mutations in the MRP6 gene encoding a transmembrane ATP-binding cassette (ABC) transporter. Proc Natl Acad Sci U S A. PMID 10811882
- Zhu L et al. (2006) Mutations in myosin heavy chain 11 cause a syndrome associating thoracic aortic aneurysm/aortic dissection and patent ductus arteriosus. Nat Genet. PMID 16444274
- Shen M et al. (2013) Centrosomal protein FOR20 is essential for S-phase progression by recruiting Plk1 to centrosomes. Cell Res. PMID 24018379
- Bakircioglu M et al. (2011) The essential role of centrosomal NDE1 in human cerebral cortex neurogenesis. Am J Hum Genet. PMID 21529752
- Ferrante MI et al. (2001) Identification of the gene for oral-facial-digital type I syndrome. Am J Hum Genet. PMID 11179005
- Hennah W et al. (2007) Families with the risk allele of DISC1 reveal a link between schizophrenia and another component of the same molecular pathway, NDE1. Hum Mol Genet. PMID 17185386
- Huttlin EL et al. (2021) Dual proteome-scale networks reveal cell-specific remodeling of the human interactome. Cell. PMID 33961781
- Li M et al. (2019) Extrusion pump ABCC1 was first linked with nonsyndromic hearing loss in humans by stepwise genetic analysis. Genet Med. PMID 31273342
- Le Saux O et al. (2000) Mutations in a gene encoding an ABC transporter cause pseudoxanthoma elasticum. Nat Genet. PMID 10835642
- Ratajewski M et al. (2008) The human pseudoxanthoma elasticum gene ABCC6 is transcriptionally regulated by PLAG family transcription factors. Hum Genet. PMID 18850323
- Guven A et al. (2012) Novel NDE1 homozygous mutation resulting in microhydranencephaly and not microlyssencephaly. Neurogenetics. PMID 22526350
- Jones E et al. (2020) Identification of novel risk loci and causal insights for sporadic Creutzfeldt-Jakob disease: a genome-wide association study. Lancet Neurol. PMID 32949544
- Hirotsune S et al. (1998) Graded reduction of Pafah1b1 (Lis1) activity results in neuronal migration defects and early embryonic lethality. Nat Genet. PMID 9697693
- Burdick KE et al. (2008) Elucidating the relationship between DISC1, NDEL1 and NDE1 and the risk for schizophrenia: evidence of epistasis and competitive binding. Hum Mol Genet. PMID 18469341
- Kavaslar GN et al. (2000) The novel genetic disorder microhydranencephaly maps to chromosome 16p13.3-12.1. Am J Hum Genet. PMID 10762554
- Alkuraya FS et al. (2011) Human mutations in NDE1 cause extreme microcephaly with lissencephaly [corrected]. Am J Hum Genet. PMID 21529751
- Nishimura T et al. (2018) Human MARF1 is an endoribonuclease that interacts with the DCP1:2 decapping complex and degrades target mRNAs. Nucleic Acids Res. PMID 30364987
- Chevrier V et al. (2016) OFIP/KIAA0753 forms a complex with OFD1 and FOR20 at pericentriolar satellites and centrosomes and is mutated in one individual with oral-facial-digital syndrome. Hum Mol Genet. PMID 26643951
- Zhao Y et al. (2023) Nde1 promotes Lis1-mediated activation of dynein. Nat Commun. PMID 37940657
- Wynshaw-Boris A et al. (2001) LIS1 and dynein motor function in neuronal migration and development. Genes Dev. PMID 11274050
- Bacchelli E et al. (2003) Screening of nine candidate genes for autism on chromosome 2q reveals rare nonsynonymous variants in the cAMP-GEFII gene. Mol Psychiatry. PMID 14593429
- Abdel-Hamid MS et al. (2019) Phenotypic spectrum of NDE1-related disorders: from microlissencephaly to microhydranencephaly. Am J Med Genet A. PMID 30637988
- Gauthier J et al. (2015) A homozygous loss-of-function variant in MYH11 in a case with megacystis-microcolon-intestinal hypoperistalsis syndrome. Eur J Hum Genet. PMID 25407000
- Bergen AA et al. (2000) Mutations in ABCC6 cause pseudoxanthoma elasticum. Nat Genet. PMID 10835643
- Rolland T et al. (2014) A proteome-scale map of the human interactome network. Cell. PMID 25416956
- Kuang SQ et al. (2011) Recurrent chromosome 16p13.1 duplications are a risk factor for aortic dissections. PLoS Genet. PMID 21698135
- Corominas R et al. (2014) Protein interaction network of alternatively spliced isoforms from brain links genetic risk factors for autism. Nat Commun. PMID 24722188
- Urnavicius L et al. (2015) The structure of the dynactin complex and its interaction with dynein. Science. PMID 25814576